Pathway: 7,8-dihydroneopterin triphosphate biosynthesis
Organism: Maridesulfovibrio salexigens (strain ATCC 14822 / DSM 2638 / NCIMB 8403 / VKM B-1763) (Desulfovibrio salexigens)

Class: Cofactor biosynthesis

Sub-pathway: 7,8-dihydroneopterin triphosphate from GTP
Step 1 of 1: GTP cyclohydrolase FolE2, gene folE2 (Desal_2991), UniProt C6C0U6, EC 3.5.4.16
  GTP + H2O = 7,8-dihydroneopterin 3'-triphosphate + formate + H(+) [RHEA:17473]
  Evidence for the pathway: by sequence model
